Reaction class: C1a-C2a:*-*:C1c-C2c; C1c-C2c:*-*:C1a+C1b+C1c-C2a+C1b+C1c
KEGG reaction class RC02419 (atom-type changes at the reaction centre, the different atoms and the matched atoms)

Substrate-product pairs:
* Campesterol / 24-Methylenecholesterol
* 24-Methylenecholesterol / 24-epi-Campesterol

Reactions:
* 24-Methylenecholesterol + NADPH + H+ <=> Campesterol + NADP+ (R07493)
* 24-Methylenecholesterol + NADPH + H+ <=> 24-epi-Campesterol + NADP+ (R11096)

Pathways:
* Steroid biosynthesis (rn00100)
* Metabolic pathways (rn01100)
* Biosynthesis of secondary metabolites (rn01110)

Orthologs:
* Delta24-sterol reductase [EC:1.3.1.72 1.3.1.-] (K09828)
